EC 2.3.1.143: beta-glucogallin-tetrakisgalloylglucose O-galloyltransferase (BRENDA)
Reaction: 1-O-Galloyl-beta-D-glucose + 1,2,3,6-tetrakis-O-galloyl-beta-D-glucose = D-glucose + 1,2,3,4,6-pentakis-O-galloyl-beta-D-glucose
Class: Transferases > Acyltransferases > Transferring groups other than aminoacyl groups
Synonyms: beta-glucogallin:1,2,3,6-tetra-O-galloyl-beta-D-glucose 4-O-galloyltransferase, beta-glucogallin:1,2,3,6-tetra-O-galloylglucose 4-O-galloyltransferase, galloyltransferase, beta-glucogallin-tetragalloylglucose 4-, tetragalloylglucose 4-O-galloyltransferase
MetaCyc pathways: pentagalloylglucose biosynthesis

Protein:
- oak; Quercus rubra [Cammann 1989, Grundhofer 2000]

Reaction and mechanism:
- 1-O-galloyl-beta-D-glucose + 1,2,3,6-tetrakis-O-galloyl-beta-D-glucose = D-glucose + 1,2,3,4,6-pentakis-O-galloyl-beta-D-glucose (stoichiometry); Quercus rubra [Cammann 1989]

Natural substrates and products:
- the enzyme catalyzes the last common step in the biosynthesis of hydrolyzable tannins; Quercus rubra [Grundhofer 2000]

Substrates and products:
- 1-O-galloyl-beta-D-glucose + 1,2,3,6-tetra-O-galloyl-beta-D-glucose -> D-glucose + 1,2,3,4,6-penta-O-galloyl-beta-D-glucose; Quercus rubra [Grundhofer 2000]
- 1-O-galloyl-beta-D-glucose + 1,2,3,6-tetra-O-galloyl-beta-D-glucose -> D-glucose + 1,2,3,4,6-penta-O-galloyl-beta-D-glucose (1-O-galloyl-beta-D-glucose is beta-glucogallin, no activity with 1,2,4,6-isomer); Quercus rubra [Cammann 1989]

KM:
- 1 mM for 1,2,3,6-tetra-O-galloyl-beta-D-glucose; Quercus rubra [Cammann 1989]
- 2.3 mM for 1-O-Galloyl-beta-D-glucose; Quercus rubra [Cammann 1989]

Source tissue:
- leaf; Quercus rubra [Cammann 1989, Grundhofer 2000]

Subunits:
- homotetramer (4 * 65000, SDS-PAGE); Quercus rubra [Grundhofer 2000]

Molecular weight:
- 260000 Da (gel filtration); Quercus rubra [Cammann 1989, Grundhofer 2000]
- 65000 Da (4 * 65000, SDS-PAGE); Quercus rubra [Grundhofer 2000]

pH optimum:
- 6.3; Quercus rubra [Cammann 1989]

pH range:
- 4-8 (50% of maximal activity at pH 4.0 and pH 8.0); Quercus rubra [Cammann 1989]

Temperature optimum:
- 40 °C; Quercus rubra [Cammann 1989]

Temperature range:
- some activity at 0°C; Quercus rubra [Cammann 1989]

pH stability:
- 5-6.5; Quercus rubra [Cammann 1989]

Stability:
- 0-4°C, within 1-2 weeks no significant loss of activity; Quercus rubra [Cammann 1989]

Oxidation stability:
- O2-sensitive, buffers have to be supplemented with 5 mM 2-mercaptoethanol; Quercus rubra [Cammann 1989]

Purification:
- partial; Quercus rubra [Cammann 1989]

References:
[Cammann 1989] Cammann, J.; Denzel, K.; Schilling, G.; Gross, G. Biosynthesis of gallotannins: beta-glucogallin-dependent formation of 1,2,3,4,6-pentagalloylglucose by enzymatic galloylation of 1,2,3,6-tetragalloylglucose (1989), Arch. Biochem. Biophys., 273, 58-63.
[Grundhofer 2000] Grundhofer, P.; Gross, G.G. Purification of tetragalloylglucose 4-O-galloyltransferase and preparation of antibodies against this key enzyme in the biosynthesis of hydrolyzable tannins (2000), Z. Naturforsch. C, 55, 582-587.